MNXR204322: reaction in the MetaNetX namespace

Reaction: 2 NADH (MNXM10) + Balsalazide (MNXM1560571) + 3 H(+) (MNXM1) = 4-Aminobenzoyl-(beta)-alanine (MNXM151120) + 5-amino-2-hydroxybenzoate (MNXM19283) + 2 NAD(+) (MNXM8)
Mass and charge balanced.
Compounds:
- NADH (MNXM10; chebi:57945), C21H27N7O14P2, charge -2, SMILES NC(=O)C1=CN([C@@H]2O[C@H](COP(=O)([O-])OP(=O)([O-])OC[C@H]3O[C@@H](N4C=NC5=C4N=CN=C5N)[C@H](O)[C@@H]3O)[C@@H](O)[C@H]2O)C=CC1
- Balsalazide (MNXM1560571; vmhM:bzd), C17H13N3O6, charge -2, SMILES O=C([O-])CCNC(=O)C1=CC=C(N/N=C2/C=CC(=O)C(C(=O)[O-])=C2)C=C1
- H(+) (MNXM1; mnx:PROTON), H, charge 1, SMILES [H+]
- 4-Aminobenzoyl-(beta)-alanine (MNXM151120; chebi:174044), C10H12N2O3, charge 0, SMILES NC1=CC=C(C(=O)NCCC(=O)O)C=C1
- 5-amino-2-hydroxybenzoate (MNXM19283; chebi:20551), C7H6NO3, charge -1, SMILES NC1=CC=C(O)C(C(=O)[O-])=C1
- NAD(+) (MNXM8; chebi:57540), C21H26N7O14P2, charge -1, SMILES NC(=O)C1=CC=C[N+]([C@@H]2O[C@H](COP(=O)([O-])OP(=O)([O-])OC[C@H]3O[C@@H](N4C=NC5=C4N=CN=C5N)[C@H](O)[C@@H]3O)[C@@H](O)[C@H]2O)=C1

The same reaction in each source database:
- VMH BZD_AR_NAD: 2 h + 2 Nicotinamide adenine dinucleotide - reduced + Balsalazide => 2 Nicotinamide adenine dinucleotide + 5-Aminosalicylic Acid (Mesalamine) + 4-Aminobenzoyl-Beta-Alanine
